Curated chemical-gene interactions, Comparative Toxicogenomics Database
Organism: Palaemon pugio

The compound deficiency results in decreased expression of mRNA:
- ACADVL, HSP70, RPS14, RPS2 (PMID 18258771)

The compound deficiency results in increased expression of mRNA:
- APOA1, PCK2, SOD2 (PMID 18258771)

Compound: Oxygen (MeSH D010100)
